Disease: Proud syndrome
KEGG disease H01919
Category: Congenital malformation

Proud syndrome is a syndromic X-linked mental retardation, characterized by agenesis of the corpus callosum, and abnormal genitalia. ARX is considered to have an important role in neuronal proliferation, interneuronal migration and differentiation in the embryonic brain, and also in the differentiation of the testis. Phenotypes associated with ARX mutations include both brain malformation and non-malformation syndromes. Premature termination mutations and missense mutations in the homeobox domain cause malformation syndromes such as Proud syndrome.

## Genes
  ARX (aristaless related homeobox)

## Parent group
  X-linked syndromic intellectual developmental disorder

## Classification
  Human diseases in ICD-11 classification > 20 Developmental anomalies > Multiple developmental anomalies or syndromes > LD20  Syndromes with central nervous system anomalies as a major feature

## Comment
  See also H00658 Syndromic X-linked mental retardation.

## Cross-references
  ICD-11: LD20.Y
  MeSH: C563110
  OMIM: 300004

## References
  Shinozaki Y et al. Expansion of the first polyalanine tract of the ARX gene in a boy presenting with generalized dystonia in the absence of infantile spasms. Brain Dev 31:469-72 (2009) doi:10.1016/j.braindev.2008.08.006
  Kato M et al. Mutations of ARX are associated with striking pleiotropy and consistent genotype-phenotype correlation. Hum Mutat 23:147-59 (2004) doi:10.1002/humu.10310
